MNXR182780: TrnRxn_cpd30706

Reaction: cecropin b (MNXM497061) [side 1] = cecropin b (MNXM497061) [side 2]
Mass and charge balanced. Transport between compartments.
Compounds:
- cecropin b (MNXM497061; seedM:cpd30706)

The same reaction in each source database:
- ModelSEED rxn39174 (TrnRxn_cpd30706): cecropin b [inside] = cecropin b [outside]
